Transcription factor: BTAF1 (B-TFIID TATA-box binding protein associated factor 1)
Species: Homo sapiens
Database: CollecTRI
Content: signed transcription factor to target gene interactions collected from curated and text-mined resources

Repressed targets (2):
- DR1 (down-regulator of transcription 1): TRRUST; PMID 20627952
- TBP (TATA-box binding protein): TRRUST; PMID 14988402, 15509807, 16858867, 20627952
